Commd6 (MGI:MGI:1913450)
GO-CAM causal activity model. Organism: Mus musculus.

Annotated activities:
- Commd6 has NF-kappaB binding [sequence orthology: GO_REF:0000008]
- Commd6 acts causally upstream of or within negative regulation of transcription by RNA polymerase II [sequence orthology: GO_REF:0000008]
Other statements:
- Commd6 has no recorded location [no data found: GO_REF:0000015]